ARHGAP31 (Rho GTPase activating protein 31)
Signalling relations curated in SPIKE. Organism: Homo sapiens.

Interacts with: RAC1 (Y2H) [PMID 20936779]